fenazaquin
Homo sapiens, Comparative Toxicogenomics Database, MeSH C087876

Fenazaquin results in increased activity of protein:
- ODC1 (PMID 9834970)

Effects on cell and tissue processes:
- fenazaquin affects ATP metabolic process, in Neurons, Cell Line, Transformed, Intracellular Space (PMID 33512557)
- fenazaquin affects ATP metabolic process, in Hep G2 Cells, Cytoplasm (PMID 34642769)
- [fenazaquin affects ATP metabolic process] which results in decreased abundance of Adenosine Triphosphate, in Neurons, Cell Line, Transformed, Intracellular Space (PMID 33512557)
- [fenazaquin affects ATP metabolic process] which results in decreased abundance of Adenosine Triphosphate, in Hep G2 Cells, Cytoplasm (PMID 34642769)
- fenazaquin results in decreased cell population proliferation, in Hep G2 Cells (PMID 34642769)
- fenazaquin results in decreased cellular metabolic process, in Kidney, Cell Line, Transformed (PMID 32607615)
- [Galactose results in increased susceptibility to fenazaquin] which results in decreased cellular metabolic process, in Hep G2 Cells (PMID 34642769)
- fenazaquin results in decreased cellular respiration, in Kidney, Cell Line, Transformed (PMID 32607615)
- fenazaquin results in decreased cellular respiration, in Hep G2 Cells (PMID 32607615)
- fenazaquin results in decreased cellular respiration, in Neurons, Cell Line, Transformed, Mitochondria (PMID 33512557)
- fenazaquin results in increased glycolytic process, in Kidney, Cell Line, Transformed (PMID 32607615)
- fenazaquin results in increased glycolytic process, in Hep G2 Cells (PMID 32607615)
- CYP2B6 mRNA inhibits the reaction [fenazaquin results in increased negative regulation of cell population proliferation], in HEK293 Cells (PMID 29555536)
- fenazaquin results in increased negative regulation of cell population proliferation, in HEK293 Cells (PMID 29555536)
- fenazaquin affects regulation of mitochondrial membrane potential, in Kidney, Cell Line, Transformed, Mitochondria (PMID 32607615)
- fenazaquin affects regulation of mitochondrial membrane potential, in Hep G2 Cells, Mitochondria (PMID 32607615, 34642769)
